Organism: Clostridium perfringens (strain 13 / Type A)
Category: Metabolite Pathway / Drug Action

Description
Azlocillin is a semisynthetic ampicillin-derived acylureido penicillin used for the treatment of bacterial infections caused by Pseudomonas aeruginosa, Escherichia coli, and Haemophilus influenzae. It inhibits specific penicillin-binding proteins located in the perisome of bacteria cells, which is the third and last stage of bacterial cell wall syntheis. This causes cell lysis and therefore the breakdown of the bacterial cell.

Compounds and other labels in the diagram
D-Alanine; D-Aspartic acid; Mezlocillin; Penicillin; Peptide

References
PMID 29126136, PMID 17016423, PMID 10090000

Pathway: Azlocillin Action Pathway (SMP0125926, PW127498)